Type: synthetic organic, approved drug

Targets:
D2 receptor [DRD2] (antagonist; pKi 8.5; human; PMID 19091563)
D3 receptor [DRD3] (antagonist; pKi 8.3; human; PMID 19091563)
H1 receptor [HRH1] (antagonist; pKi 8.4; human; PMID 19091563)

Ligand: chlorprothixene